Candidate Homo sapiens genes, from OCR of the figure and alias matching: MYD88, TBK1, TRAF6

Caption: (A) removal of MyD88 results in enhancement of TRAM-dependant pathway, (B) removal of TRAF6 results in enhancement of TRAM-dependant pathway downstream of TRIF, (C) overexpression of MyD88 downregulates TRAM-dependant pathway, (D) removal of TRAM does not enhance the MyD88-dependant pathway due to upstream intermediates. * signaling molecules/events upstream of TRAM , , .
Paper: Signaling Flux Redistribution at Toll-Like Receptor Pathway Junctions. Kumar Selvarajoo, et al. PLoS One. 2008;3(10):e3430. PMC2561291, F5
Pathway figure: Signaling Flux Redistribution at Toll-Like Receptor Pathway Junctions
